# C1y-C8y:*-*:C1y+C2y+O1a-C8y+C8y+O1a; C1y-C8y:*-*:C1y+C2y+O1a-C8y+C8y+O1a
KEGG reaction class RC00057 (atom-type changes at the reaction centre, the different atoms and the matched atoms)

Substrate-product pairs:
4,6-Dichloro-3-methyl-cis-1,2-dihydroxycyclohexa-3,5-diene / 4,6-Dichloro-3-methylcatechol
cis-Chlorobenzene dihydrodiol / Tetrachlorocatechol
3,4,6-Trichlorocatechol / 3,4,6-Trichloro-cis-1,2-dihydroxycyclohexa-3,5-diene
cis-2,3-Dihydroxy-2,3-dihydro-p-cumate / 2,3-Dihydroxy-p-cumate
1,1-Dichloro-2-(dihydroxy-4'-chlorophenyl)-2-(4'-chlorophenyl)ethylene / cis-3-[2,2-Dichloro-1-(4-chlorophenyl)vinyl]-6-chlorocyclohexa-3,5-diene-1,2-diol
cis-2,3-Dihydrodiol 1,1,1-trichloro-2,2-bis(4'-chlorophenyl)ethane / 2,3-Dihydroxy-1,1,1-trichloro-2,2-bis(4'-chlorophenyl)ethane
3,6-Dichloro-cis-1,2-dihydroxycyclohexa-3,5-diene / 3,6-Dichlorocatechol

Reactions:
4,6-Dichloro-3-methyl-cis-1,2-dihydroxycyclohexa-3,5-diene + NAD+ <=> 4,6-Dichloro-3-methylcatechol + NADH + H+ (R09213)
cis-Chlorobenzene dihydrodiol + NAD+ <=> Tetrachlorocatechol + NADH + H+ (R09132)
3,4,6-Trichloro-cis-1,2-dihydroxycyclohexa-3,5-diene + NAD+ <=> 3,4,6-Trichlorocatechol + NADH + H+ (R06832)
cis-2,3-Dihydroxy-2,3-dihydro-p-cumate + NAD+ <=> 2,3-Dihydroxy-p-cumate + NADH + H+ (R05240)
cis-3-[2,2-Dichloro-1-(4-chlorophenyl)vinyl]-6-chlorocyclohexa-3,5-diene-1,2-diol + NAD+ <=> 1,1-Dichloro-2-(dihydroxy-4'-chlorophenyl)-2-(4'-chlorophenyl)ethylene + NADH + H+ (R12025)
cis-Chlorobenzene dihydrodiol + NADP+ <=> Tetrachlorocatechol + NADPH + H+ (R09133)
cis-2,3-Dihydrodiol 1,1,1-trichloro-2,2-bis(4'-chlorophenyl)ethane + NADP+ <=> 2,3-Dihydroxy-1,1,1-trichloro-2,2-bis(4'-chlorophenyl)ethane + NADPH + H+ (R05396)
cis-2,3-Dihydrodiol 1,1,1-trichloro-2,2-bis(4'-chlorophenyl)ethane + NAD+ <=> 2,3-Dihydroxy-1,1,1-trichloro-2,2-bis(4'-chlorophenyl)ethane + NADH + H+ (R05395)
3,6-Dichloro-cis-1,2-dihydroxycyclohexa-3,5-diene + NAD+ <=> 3,6-Dichlorocatechol + NADH + H+ (R05397)

Pathways:
Chlorocyclohexane and chlorobenzene degradation (rn00361)
Dioxin degradation (rn00621)
Xylene degradation (rn00622)
Toluene degradation (rn00623)
Metabolic pathways (rn01100)
Microbial metabolism in diverse environments (rn01120)
Degradation of aromatic compounds (rn01220)

Orthologs:
2,3-dihydroxy-2,3-dihydro-p-cumate dehydrogenase [EC:1.3.1.58] (K10620)
cis-1,2-dihydrobenzene-1,2-diol/chlorobenzene dihydrodiol dehydrogenase [EC:1.3.1.19 1.3.1.119] (K16269)
cis-2,3-dihydrobiphenyl-2,3-diol/cis-2,3-dihydrodiol-DDE dehydrogenase [EC:1.3.1.-] (K22676)
